E3 ubiquitin ligase: BMI1#RNF2
Species: Homo sapiens
Database: UbiBrowser, known E3 ligase substrates
Description: E3 family: Other

Substrates (14):
- H2AC1 (H2A clustered histone 1): PMID 22199232
- H2AC11 (H2A clustered histone 11): PMID 22199232
- H2AC12 (H2A clustered histone 12): PMID 22199232
- H2AC14 (H2A clustered histone 14): PMID 22199232
- H2AC18 (H2A clustered histone 18): PMID 22199232
- H2AC20 (H2A clustered histone 20): PMID 22199232
- H2AC21 (H2A clustered histone 21): PMID 22199232
- H2AC25 (H2A clustered histone 25): PMID 22199232
- H2AC4 (H2A clustered histone 4): PMID 22199232
- H2AC6 (H2A clustered histone 6): PMID 22199232
- H2AC7 (H2A clustered histone 7): PMID 22199232
- H2AX (H2A.X variant histone): PMID 22199232
- H2AZ1 (H2A.Z variant histone 1): PMID 22199232
- RNF2 (ring finger protein 2): PMID 22199232
